Automatic matches of the figure's words to Homo sapiens gene names (unchecked): RAC1, CDC42, EIF2A, ATF4, ATF2, ATF3

Caption: Model of amino acid starvation-induced AARE-dependent transcription in human cells. In response to amino acid starvation, two pathways are activated. The first one is activated by uncharged tRNA and leads to ATF4 induction. The second one involves the Gα12 protein and leads to ATF2 phosphorylation.
Paper: Identification of a Novel Amino Acid Response Pathway Triggering ATF2 Phosphorylation in Mammals . Cédric Chaveroux, et al. Mol Cell Biol. 2009 Dec;29(24):6515-6526. PMC2786873, F9
Pathway figure: Model of amino acid starvation-induced AARE-dependent transcription in human cells
